MNXR114515: S-adenosyl-L-methionine:[protein]-N(omega)-methyl-L-arginine N-methyltransferase ([protein]-N(omega),N(omega)-dimethyl-L-arginine-forming)

Reaction: S-adenosyl-L-homocysteine (MNXM1102167) + Protein N(omega),N(omega)-dimethyl-L-arginine (MNXM165088) + H(+) (MNXM1) = S-adenosyl-L-methionine (MNXM1363767) + Protein Nomega-Methyl-L-arginine (MNXM78337)
Mass and charge balanced.
EC numbers: 2.1.1.319 (type I protein arginine methyltransferase)

The same reaction in each source database:
- KEGG R11217 (S-adenosyl-L-methionine:[protein]-N(omega)-methyl-L-arginine N-methyltransferase ([protein]-N(omega),N(omega)-dimethyl-L-arginine-forming)): S-Adenosyl-L-methionine + Protein N(omega)-methyl-L-arginine <=> S-Adenosyl-L-homocysteine + Protein N(omega),N(omega)-dimethyl-L-arginine
